Curated chemical-gene interactions, Comparative Toxicogenomics Database (part 1 of 2)
Organism: Homo sapiens

The compound results in increased expression of protein:
- NLRP3, SNAI1, VIM (PMID 32645460)
- BNIP3, HIF1A (PMID 25981168)
- APAF1 (PMID 28483490)
- GJA1 (PMID 35750204)
- MAP1LC3B (PMID 25301941)
- MTTP (PMID 34516972)
- NFE2L2 (PMID 30698894)
- SQSTM1 (PMID 21778691)

The compound results in increased expression of protein modified form:
- MAPK1, MAPK3 (PMID 28483490)
- MAP1LC3A (PMID 30871063)
- MAP1LC3B (PMID 29524503)
- PARP1 (PMID 28063998)

The compound results in increased cleavage of protein:
- BID, CASP3 (PMID 26853465)
- MAP1LC3B (PMID 29248574)
- PARP1 (PMID 21616090)

The compound results in increased activity of protein:
- CASP4, CASP7 (PMID 20371669)
- CASP3 (PMID 28063998)

The compound results in decreased activity of protein:
- CASP3, CASP7 (PMID 25981168)

The compound results in decreased cleavage of protein:
- CTSD, CTSL (PMID 36070022)

The compound results in decreased expression of protein:
- HMOX1 (PMID 29796178)
- NR5A1 (PMID 29524503)

The compound results in decreased uptake of protein:
- ALB (PMID 16313995)

The compound results in increased expression of mRNA:
- BNIP3 (PMID 25981168)

The compound results in increased expression of protein alternative form:
- MAP1LC3B (PMID 24145604)

The compound results in increased lipidation of protein:
- MAP1LC3B (PMID 33124469)

Interactions in context:
- [the compound co-treated with [sodium arsenite results in increased abundance of Arsenic]] results in increased expression of AIM2 protein (PMID 32645460)
- ATG5 protein affects the reaction [the compound promotes the reaction [gossypol acetic acid results in increased expression of MAP1LC3B protein modified form]] (PMID 29938581)
- the compound inhibits the reaction [Hydroxychloroquine results in increased activity of BAX protein] (PMID 12813466)
- the compound inhibits the reaction [[sodium arsenite results in increased abundance of Arsenic] which results in increased expression of BECN1 protein] (PMID 32645460)
- the compound inhibits the reaction [[Dexamethasone co-treated with ascorbate-2-phosphate co-treated with beta-glycerophosphoric acid] results in increased expression of BGLAP mRNA] (PMID 23111315)
- vistusertib affects the reaction [the compound results in increased cleavage of BID protein] (PMID 26853465)
- BNIP3 mutant form promotes the reaction [the compound results in increased cleavage of PARP1 protein] (PMID 25981168)
- capivasertib affects the reaction [the compound results in increased expression of BNIP3 protein] (PMID 26853465)
- Erlotinib Hydrochloride inhibits the reaction [the compound results in increased expression of BNIP3 protein] (PMID 25981168)
- Gefitinib inhibits the reaction [the compound results in increased expression of BNIP3 protein] (PMID 25981168)
- HIF1A mutant form inhibits the reaction [the compound results in increased expression of BNIP3 mRNA] (PMID 25981168)
- Lapatinib inhibits the reaction [the compound results in increased expression of BNIP3 mRNA] (PMID 25981168)
- vistusertib inhibits the reaction [the compound results in increased expression of BNIP3 protein] (PMID 26853465)
- [the compound co-treated with Cannabidiol] results in increased cleavage of CASP3 protein (PMID 33076330)
- [the compound co-treated with cobaltous chloride co-treated with TP53 gene mutant form] results in increased activity of CASP3 protein (PMID 23380477)
- [the compound co-treated with methanandamide] results in increased cleavage of CASP3 protein (PMID 33076330)
- the compound inhibits the reaction [Soot analog results in increased expression of CASP3 protein] (PMID 30240709)
- the compound inhibits the reaction [tetrandrine results in increased cleavage of CASP3 protein] (PMID 25266202)
- the compound promotes the reaction [Atorvastatin results in increased cleavage of CASP3 protein] (PMID 20876807)
- the compound promotes the reaction [brazilin results in increased activity of CASP3 protein] (PMID 28063998)
- the compound promotes the reaction [fosbretabulin results in increased cleavage of CASP3 protein] (PMID 24321340)
- the compound promotes the reaction [sodium arsenite results in increased cleavage of CASP3 protein] (PMID 38678786)
- [Cannabidiol co-treated with the compound] results in increased cleavage of CASP3 protein (PMID 32708634)
- tin protoporphyrin IX inhibits the reaction [[the compound co-treated with Cannabidiol] results in increased cleavage of CASP3 protein] (PMID 33076330)
- tin protoporphyrin IX inhibits the reaction [[the compound co-treated with methanandamide] results in increased cleavage of CASP3 protein] (PMID 33076330)
- vistusertib affects the reaction [the compound results in increased cleavage of CASP3 protein] (PMID 26853465)
- the compound promotes the reaction [sodium arsenite results in increased cleavage of CASP8 protein] (PMID 38678786)
- the compound inhibits the reaction [Soot analog results in increased expression of CASP9 protein] (PMID 30240709)
- the compound inhibits the reaction [Dexamethasone results in decreased expression of CCND1 protein] (PMID 33359579)
- the compound inhibits the reaction [xanthatin results in decreased stability of CDC25C protein] (PMID 29074359)
- the compound inhibits the reaction [Capsaicin results in increased expression of CDH1 protein] (PMID 36044967)
- the compound inhibits the reaction [Capsaicin results in decreased expression of CDH2 protein] (PMID 36044967)
- the compound inhibits the reaction [[cobaltous chloride co-treated with TP53 gene mutant form] results in increased activity of CTSB protein] (PMID 23380477)
- the compound inhibits the reaction [Hydroxychloroquine affects the localization of CTSB protein] (PMID 12813466)
- the compound inhibits the reaction [CpG ODN 2216 results in increased expression of CXCL10 protein] (PMID 26682054)
- the compound inhibits the reaction [gardiquimod results in increased expression of CXCL10 protein] (PMID 26682054)
- the compound inhibits the reaction [Poly I-C results in increased expression of CXCL10 protein] (PMID 26682054)
- the compound inhibits the reaction [Arsenic Trioxide results in decreased expression of EGFR protein] (PMID 30237564)
- the compound inhibits the reaction [Aristolochic Acids results in increased degradation of and results in decreased expression of EPOR protein] (PMID 26136230)
- the compound inhibits the reaction [Carbonyl Cyanide m-Chlorophenyl Hydrazone results in decreased expression of FMC1 protein] (PMID 29371327)
- the compound affects the reaction [[PRKD2 protein affects the susceptibility to erastin] which affects the expression of FTH1 protein] (PMID 37951334)
- the compound affects the reaction [[PRKD2 protein affects the susceptibility to erastin] which affects the expression of FTL protein] (PMID 37951334)
- the compound promotes the reaction [sodium arsenite results in increased expression of H2AX protein] (PMID 38678786)
- HIF1A mutant form promotes the reaction [the compound results in increased cleavage of PARP1 protein] (PMID 25981168)
- Lapatinib inhibits the reaction [the compound results in increased expression of HIF1A protein] (PMID 25981168)
- [the compound co-treated with methanandamide] results in increased expression of HMOX1 protein (PMID 33076330)
- [the compound co-treated with tin protoporphyrin IX] promotes the reaction [Cannabidiol results in increased expression of HMOX1 protein] (PMID 33076330)
- the compound inhibits the reaction [4-(4-fluorophenyl)-2-(4-hydroxyphenyl)-5-(4-pyridyl)imidazole results in increased expression of HMOX1 protein] (PMID 29796178)
- [the compound co-treated with [sodium arsenite results in increased abundance of Arsenic]] results in increased expression of IL1B protein (PMID 32645460)
- the compound inhibits the reaction [[Tetradecanoylphorbol Acetate co-treated with aluminum sulfate] results in increased secretion of IL1B protein] (PMID 24158569)
- the compound promotes the reaction [Palmitic Acid inhibits the reaction [INS1 protein results in increased uptake of 2-(N-(7-nitrobenz-2-oxa-1,3-diazol-4-yl)amino)-2-deoxyglucose]] (PMID 32283200)
- the compound promotes the reaction [pachastrissamine analog promotes the reaction [KEAP1 protein binds to SQSTM1 protein]] (PMID 35123989)
- LRRK2 gene mutant form results in increased susceptibility to the compound (PMID 25017139)
- Acetylcysteine inhibits the reaction [di-2-pyridylketone-4,4-dimethyl-3-thiosemicarbazone promotes the reaction [the compound results in increased expression of MAP1LC3B protein]] (PMID 25301941)
- the compound affects the reaction [Ammonium Chloride results in increased metabolism of MAP1LC3B protein] (PMID 29908302)
- the compound affects the reaction [AZD4547 affects the expression of MAP1LC3B protein modified form] (PMID 26853465)
- the compound affects the reaction [AZD8186 affects the expression of MAP1LC3B protein modified form] (PMID 26853465)
- [the compound co-treated with Miconazole] results in increased expression of MAP1LC3B protein (PMID 32981224)
- the compound inhibits the reaction [Chloroquine results in increased lipidation of MAP1LC3B protein] (PMID 23880069)
- the compound promotes the reaction [[alpha-Chlorohydrin co-treated with Diosgenin] results in increased lipidation of MAP1LC3B protein] (PMID 35149085)
- the compound promotes the reaction [capivasertib results in increased expression of MAP1LC3B protein modified form] (PMID 26853465)
- the compound promotes the reaction [Curcumin results in increased lipidation of MAP1LC3B protein] (PMID 34634291)
- the compound promotes the reaction [ginsenoside Rg2 results in increased expression of MAP1LC3B protein modified form] (PMID 27305347)
- the compound promotes the reaction [gossypol acetic acid results in increased expression of MAP1LC3B protein modified form] (PMID 29938581)
- the compound promotes the reaction [metarrestin results in increased expression of MAP1LC3B protein modified form] (PMID 27305347)
- the compound promotes the reaction [Miconazole results in increased lipidation of MAP1LC3B protein] (PMID 32981224)
- the compound promotes the reaction [ovatodiolide results in increased lipidation of MAP1LC3B protein] (PMID 38000454)
- the compound promotes the reaction [Particulate Matter results in increased expression of MAP1LC3B protein] (PMID 35872226)
- the compound promotes the reaction [Resveratrol results in increased expression of MAP1LC3B protein alternative form] (PMID 24145604)
- the compound promotes the reaction [Sevoflurane results in increased lipidation of MAP1LC3B protein] (PMID 35472370)
- the compound promotes the reaction [sodium arsenite results in increased expression of and results in increased lipidation of MAP1LC3B protein] (PMID 38678786)
- the compound promotes the reaction [vistusertib results in increased expression of MAP1LC3B protein modified form] (PMID 26853465)
- the compound results in increased expression of and results in increased lipidation of MAP1LC3B protein (PMID 36070022, 38678786)
- [di-2-pyridylketone-4,4-dimethyl-3-thiosemicarbazone co-treated with the compound] results in increased expression of MAP1LC3B mRNA (PMID 25301941)
- di-2-pyridylketone-4,4-dimethyl-3-thiosemicarbazone promotes the reaction [the compound results in increased expression of MAP1LC3B protein] (PMID 25301941)
- Resveratrol promotes the reaction [[TNF protein co-treated with the compound] results in increased expression of MAP1LC3B protein alternative form] (PMID 24145604)
- [TNF protein co-treated with the compound] results in increased expression of MAP1LC3B protein alternative form (PMID 24145604)
- the compound inhibits the reaction [Capsaicin results in increased activity of MAPK1 protein] (PMID 20371669)
- the compound inhibits the reaction [Iron Compounds results in increased expression of MAPK1 protein modified form] (PMID 28483490)
- the compound promotes the reaction [[sodium arsenite results in increased abundance of Arsenic] which results in increased phosphorylation of MAPK1 protein] (PMID 32645460)
- the compound inhibits the reaction [Capsaicin results in increased activity of MAPK3 protein] (PMID 20371669)
- the compound inhibits the reaction [Iron Compounds results in increased expression of MAPK3 protein modified form] (PMID 28483490)
- the compound promotes the reaction [[sodium arsenite results in increased abundance of Arsenic] which results in increased phosphorylation of MAPK3 protein] (PMID 32645460)
- the compound affects the reaction [[PRKD2 protein affects the susceptibility to erastin] which affects the expression of NCOA4 protein] (PMID 37951334)
- NDRG1 protein results in decreased susceptibility to [di-2-pyridylketone-4,4-dimethyl-3-thiosemicarbazone co-treated with the compound] (PMID 24532803)
- the compound promotes the reaction [[Particulate Matter co-treated with Vitamin D] results in increased expression of NFE2L2 protein] (PMID 30698894)
- the compound promotes the reaction [Particulate Matter results in increased expression of NFE2L2 protein] (PMID 30698894)
- the compound promotes the reaction [[Silicon Dioxide co-treated with Vitamin D] results in increased expression of NFE2L2 protein] (PMID 30698894)
- the compound promotes the reaction [Silicon Dioxide results in increased expression of NFE2L2 protein] (PMID 30698894)
- the compound inhibits the reaction [[sodium arsenite results in increased abundance of Arsenic] which results in decreased expression of NLRP3 protein] (PMID 32645460)
- the compound promotes the reaction [Atorvastatin results in increased cleavage of PARP1 protein] (PMID 20876807)
- the compound promotes the reaction [brazilin results in increased expression of PARP1 protein modified form] (PMID 28063998)
- the compound promotes the reaction [[Cysteine Proteinase Inhibitors results in decreased activity of USP8 protein] which results in increased cleavage of PARP1 protein] (PMID 35022897)
- the compound promotes the reaction [Flavanones results in increased cleavage of PARP1 protein] (PMID 21616090)
- the compound promotes the reaction [fosbretabulin results in increased cleavage of PARP1 protein] (PMID 24321340)
- the compound promotes the reaction [sodium arsenite results in increased cleavage of PARP1 protein] (PMID 38678786)
- [Cysteine Proteinase Inhibitors results in decreased activity of USP8 protein] promotes the reaction [the compound results in increased cleavage of PARP1 protein] (PMID 35022897)
- the compound inhibits the reaction [Dexamethasone results in decreased expression of PCNA mRNA] (PMID 33359579)
- the compound inhibits the reaction [2-chloroethyl ethyl sulfide results in decreased expression of PRKAA1 protein] (PMID 37481222)
- the compound inhibits the reaction [2-chloroethyl ethyl sulfide results in decreased expression of PRKAA2 protein] (PMID 37481222)
- PRKD2 protein affects the susceptibility to [erastin co-treated with the compound] (PMID 37951334)
- [PRKD2 protein affects the susceptibility to [erastin co-treated with the compound]] which affects the abundance of Malondialdehyde (PMID 37951334)
- the compound inhibits the reaction [[Dexamethasone co-treated with ascorbate-2-phosphate co-treated with beta-glycerophosphoric acid] results in increased expression of RUNX2 mRNA] (PMID 23111315)
- the compound inhibits the reaction [SLCO1B1 protein results in increased import of estradiol-17 beta-glucuronide] (PMID 26750564)
- the compound promotes the reaction [[sodium arsenite results in increased abundance of Arsenic] which results in increased expression of SNAI1 protein] (PMID 32645460)
- the compound inhibits the reaction [2-chloroethyl ethyl sulfide results in decreased expression of SQSTM1 protein] (PMID 37481222)
- the compound inhibits the reaction [dactolisib results in decreased expression of SQSTM1 protein] (PMID 23151917)
- the compound inhibits the reaction [Dexamethasone results in decreased expression of SQSTM1 protein] (PMID 33359579)
- the compound inhibits the reaction [pterostilbene inhibits the reaction [Ethanol results in increased expression of SQSTM1 protein]] (PMID 34405320)
- the compound inhibits the reaction [Resveratrol results in increased degradation of SQSTM1 protein] (PMID 24145604, 25943029)
- the compound inhibits the reaction [[sodium arsenite results in increased abundance of Arsenic] which results in decreased expression of SQSTM1 protein] (PMID 32645460)
- the compound inhibits the reaction [Sorafenib results in decreased expression of SQSTM1 protein] (PMID 21858812)
- the compound promotes the reaction [ginsenoside Rg2 results in decreased expression of SQSTM1 protein] (PMID 27305347)
- the compound promotes the reaction [metarrestin results in decreased expression of SQSTM1 protein] (PMID 27305347)
- the compound promotes the reaction [Miconazole results in increased expression of SQSTM1 protein] (PMID 32981224)
- the compound promotes the reaction [N-Methyl-3,4-methylenedioxyamphetamine results in increased expression of SQSTM1 protein] (PMID 32186374)
- the compound promotes the reaction [sodium arsenite results in increased expression of SQSTM1 protein] (PMID 38678786)
- the compound promotes the reaction [TRIM44 protein promotes the reaction [SQSTM1 protein binds to SQSTM1 protein]] (PMID 39152142)
- Fingolimod Hydrochloride affects the reaction [the compound results in increased expression of SQSTM1 protein] (PMID 25939952)
- [Resveratrol co-treated with the compound] results in increased expression of SQSTM1 protein (PMID 21778691)
- [Silicon Dioxide co-treated with the compound] results in increased expression of SQSTM1 protein (PMID 30698894)
- [Silicon Dioxide co-treated with Vitamin D co-treated with the compound] results in increased expression of SQSTM1 protein (PMID 30698894)
- sodium arsenite promotes the reaction [the compound results in increased expression of SQSTM1 protein] (PMID 28125038)
- [TNF protein co-treated with the compound] results in increased expression of SQSTM1 protein (PMID 24145604)
- [Vitamin D co-treated with the compound] results in increased expression of SQSTM1 protein (PMID 30698894)
- the compound inhibits the reaction [2-chloroethyl ethyl sulfide results in decreased expression of STK11 protein] (PMID 37481222)
- the compound inhibits the reaction [resiquimod results in increased activity of TLR8 protein] (PMID 21398612)
- [the compound co-treated with Vitamin D] results in increased expression of VDR protein (PMID 30698894)
- [Silicon Dioxide co-treated with Vitamin D co-treated with the compound] results in increased expression of VDR protein (PMID 30698894)
- the compound promotes the reaction [[sodium arsenite results in increased abundance of Arsenic] which results in increased expression of VIM protein] (PMID 32645460)

Effects on cell and tissue processes:
- the compound inhibits the reaction [[Dexamethasone co-treated with ascorbate-2-phosphate co-treated with beta-glycerophosphoric acid] results in increased alkaline phosphatase activity], in Dental Pulp, Mesenchymal Stem Cells, Cells, Cultured (PMID 23111315)
- the compound inhibits the reaction [[[Dexamethasone co-treated with ascorbate-2-phosphate co-treated with beta-glycerophosphoric acid] results in increased osteoblast differentiation] which results in increased alkaline phosphatase activity], in Dental Pulp, Mesenchymal Stem Cells, Cells, Cultured (PMID 23111315)
- the compound affects the reaction [Saponins results in increased apoptotic process], in MCF-7 Cells (PMID 28088315)
- [the compound co-treated with dactolisib] results in increased apoptotic process, in Brain, Cell Line, Tumor (PMID 23151917)
- [the compound co-treated with fisetin] results in increased apoptotic process, in Lung, Cell Line, Tumor (PMID 26884726)
- the compound inhibits the reaction [Chloroquine promotes the reaction [dactolisib results in increased apoptotic process]], in Brain, Cell Line, Tumor (PMID 23151917)
- the compound inhibits the reaction [dactolisib promotes the reaction [Chloroquine results in increased apoptotic process]], in Brain, Cell Line, Tumor (PMID 23151917)
- the compound inhibits the reaction [Fingolimod Hydrochloride results in increased apoptotic process], in Brain, Cell Line, Tumor (PMID 25939952)
- the compound inhibits the reaction [Prazosin results in increased apoptotic process], in K562 Cells (PMID 26449523)
- the compound inhibits the reaction [Soot analog results in increased apoptotic process], in A549 Cells (PMID 30240709)
- the compound promotes the reaction [Atorvastatin results in decreased apoptotic process], in Hepatocytes, Cell Line, Tumor (PMID 20876807)
- the compound promotes the reaction [Atorvastatin results in decreased apoptotic process], in HCT116 Cells (PMID 20876807)
- the compound promotes the reaction [Resveratrol results in increased apoptotic process], in Nasopharynx, Tumor Cells, Cultured (PMID 24264887)
- the compound promotes the reaction [sodium arsenite results in increased apoptotic process], in Human Umbilical Vein Endothelial Cells, Cell Line (PMID 38678786)
- BCL2 protein inhibits the reaction [[the compound co-treated with dactolisib] results in increased apoptotic process], in Brain, Cell Line, Tumor (PMID 23151917)
- [BNIP3 mutant form co-treated with the compound] results in increased apoptotic process, in Lung, Cell Line, Tumor (PMID 25981168)
- [Erlotinib Hydrochloride co-treated with the compound] results in increased apoptotic process, in Lung, Cell Line, Tumor (PMID 25981168)
- [Gefitinib co-treated with the compound] results in increased apoptotic process, in Lung, Cell Line, Tumor (PMID 25981168)
- the compound inhibits the reaction [Curcumin promotes the reaction [[sodium arsenite results in increased autophagosome-lysosome fusion] which results in increased autolysosome]], in Bronchi, Epithelial Cells, Cell Line, Transformed (PMID 34758851)
- the compound inhibits the reaction [Sevoflurane results in increased autolysosome], in Neurons, Cell Line, Tumor (PMID 35472370)
- [the compound inhibits the reaction [Sevoflurane results in increased autolysosome]] which results in increased autophagosome, in Neurons, Cell Line, Tumor (PMID 35472370)
- the compound inhibits the reaction [[sodium arsenite results in increased autophagosome-lysosome fusion] which results in increased autolysosome], in Bronchi, Epithelial Cells, Cell Line, Transformed (PMID 34758851)
- the compound promotes the reaction [Sevoflurane results in increased autophagosome], in Neurons, Cell Line, Tumor (PMID 35472370)
- [the compound results in increased autophagy] which results in increased autophagosome, in Human Umbilical Vein Endothelial Cells (PMID 33124469)
- the compound results in increased autophagosome assembly, in Urinary Bladder, Cell Line, Tumor (PMID 26853465)
- the compound results in decreased autophagosome-lysosome fusion, in A549 Cells (PMID 25321315)
- the compound results in decreased autophagosome-lysosome fusion, in HeLa Cells (PMID 27305347)
- [the compound results in decreased autophagosome-lysosome fusion] which results in increased expression of MAP1LC3B protein modified form, in HeLa Cells (PMID 27305347)
- the compound results in decreased autophagosome membrane disassembly, in Hep G2 Cells (PMID 25943029)
- the compound results in increased autophagosome organization, in Lung, Cell Line, Tumor (PMID 36070022)
- the compound inhibits the reaction [Capsaicin results in increased autophagy], in Breast, Cell Line, Tumor (PMID 20371669)
- the compound inhibits the reaction [Cholecalciferol results in increased autophagy], in HL-60 Cells (PMID 18628207)
- the compound promotes the reaction [Sevoflurane results in increased autophagy], in Neurons, Cell Line, Tumor (PMID 35472370)

Compound: bafilomycin A1 (MeSH C040929)
